Organism: Homo sapiens

Regulation collected from pathway and interaction resources:
1. IRS1 (Insulin receptor substrate 1) activates [this gene product] [ACSN, HPRD, IntAct, Lit-BM-17, Wang; PMID 10826997, 12175651, 12444011, 12767520, 16931767, 19030972, 21540285, 10417350, 7542745, 9415396, 25814554]
2. EGFR (Epidermal growth factor receptor) activates [this gene product] [ACSN, DOMINO, HINT, IntAct, Lit-BM-17, PhosphoPoint, SPIKE, Wang; PMID 17496910, 16273093, 22973453, 24658140, 25402006, 25241761, 31980649]
3. IGF1R (Insulin-like growth factor 1 receptor) activates [this gene product] [ACSN, HINT, HPRD, Lit-BM-17, PhosphoPoint, SIGNOR, Wang; PMID 17496910, 17360667, 9415396, 9524259, 25241761]
4. ERBB3 (Receptor tyrosine-protein kinase erbB-3) activates [this gene product] [ACSN, DOMINO, HINT, Lit-BM-17, PhosphoPoint, SPIKE, Wang; PMID 17496910, 16273093, 22973453, 24189400]
5. CBL (E3 ubiquitin-protein ligase CBL) activates [this gene product] [ACSN, Lit-BM-17, Wang; PMID 10514377, 17635922, 25814554]
6. ERBB2 (Receptor tyrosine-protein kinase erbB-2) activates [this gene product] [ACSN, DOMINO, HINT, PhosphoPoint, SPIKE, Wang; PMID 17496910, 16273093, 22973453]
7. INSR (Insulin receptor) acts on [this gene product] [HPRD, Kinexus, PhosphoPoint, PhosphoSite, SIGNOR, iPTMnet, phosphoELM; PMID 9524259, 18083107, 7542745]
8. PDGFRB (Platelet-derived growth factor receptor beta) activates [this gene product] [ACSN, HPRD, PhosphoPoint, SPIKE, Wang; PMID 17496910, 11172806, 16189514]
9. CBLB (E3 ubiquitin-protein ligase CBL-B) activates [this gene product] [ACSN, Wang; PMID 10514377, 17635922]
10. CBLC (E3 ubiquitin-protein ligase CBL-C) activates [this gene product] [ACSN, Wang; PMID 10514377, 17635922]
11. CRK (Adapter molecule crk) activates [this gene product] [IntAct, Lit-BM-17, Wang; PMID 25814554, 19380743]
12. PTK2 (Focal adhesion kinase 1) activates [this gene product] [HINT, IntAct, Lit-BM-17, Wang; PMID 22402981, 25814554]
13. SRC (Proto-oncogene tyrosine-protein kinase Src) activates [this gene product] [HINT, IntAct, Lit-BM-17, Wang; PMID 22402981, 25814554]
14. ALK (ALK tyrosine kinase receptor) activates [this gene product] [SIGNOR; PMID 27322022]
15. AXL (Tyrosine-protein kinase receptor UFO) acts on [this gene product] [HPRD, InnateDB, PhosphoPoint; PMID 12470648]
16. CD19 (B-lymphocyte antigen CD19) activates [this gene product] [SPIKE, Wang; PMID 17145710]
17. EGF (Pro-epidermal growth factor) activates [this gene product] [ACSN, Wang; PMID 17496910]
18. ERBB4 (Receptor tyrosine-protein kinase erbB-4) activates [this gene product] [ACSN, Wang; PMID 17496910]
19. FGFR1 (Fibroblast growth factor receptor 1) activates [this gene product] [ACSN, Wang; PMID 17496910]
20. FGFR2 (Fibroblast growth factor receptor 2) activates [this gene product] [ACSN, Wang; PMID 17496910]
21. FLT1 (Vascular endothelial growth factor receptor 1) activates [this gene product] [ACSN, Wang; PMID 17496910]
22. FLT3 (Receptor-type tyrosine-protein kinase FLT3) activates [this gene product] [ACSN, Wang; PMID 17496910]
23. FLT4 (Vascular endothelial growth factor receptor 3) activates [this gene product] [ACSN, Wang; PMID 17496910]
24. GAB1 (GRB2-associated-binding protein 1) activates [this gene product] [CancerCellMap, NetPath, Wang; PMID 8596638]
25. HBEGF (Proheparin-binding EGF-like growth factor) activates [this gene product] [ACSN, Wang; PMID 17496910]
26. HCK (Tyrosine-protein kinase HCK) activates [this gene product] [Lit-BM-17, Wang; PMID 25814554]
27. HRAS (GTPase HRas) activates [this gene product] [ACSN, Wang; PMID 9069260]
28. IRS2 (Insulin receptor substrate 2) activates [this gene product] [HPRD, Wang; PMID 10417350]
29. IRS4 (Insulin receptor substrate 4) activates [this gene product] [HINT, Wang; PMID 33961781]
30. KIT (Mast/stem cell growth factor receptor Kit) activates [this gene product] [ACSN, Wang; PMID 17496910]
31. MET (Hepatocyte growth factor receptor) activates [this gene product] [ACSN, Wang; PMID 17496910]
32. PDGFRA (Platelet-derived growth factor receptor alpha) activates [this gene product] [ACSN, Wang; PMID 17496910]
33. PLEKHG2 (Pleckstrin homology domain-containing family G member 2) activates [this gene product] [SIGNOR; PMID 24378532]
34. TEC (Tyrosine-protein kinase Tec) acts on [this gene product] [HPRD, PhosphoPoint; PMID 9178903]
35. Signalling regulators without a cited paper, each activates [this gene product]: CD28, CRKL, CSK, CXCL12, CXCR4, FGR, GAB2, GNAI1, GNAI2, GNAI3, GNB1, GNB2, GNB3, GNB4, GNB5, GNG10, GNG11, GNG12, GNG13, GNG2, GNG3, GNG4, GNG5, GNG7, GNG8, GNGT1, GNGT2, HCST, ICOS, INSRR, JAK1, JAK2, JAK3, KDR, KIRREL1, LYN, MRAS, NPHS1, NRG1, NRG2, PGR, RAC1, RRAS, RRAS2, SYK, TNFSF10, TYK2, ZAP70 [Wang]
36. AR (Androgen receptor) regulates transcription of [this gene product] [HTRIdb; PMID 20610535]
37. MZF1 (Myeloid zinc finger 1) induces transcription of [this gene product] [ExTRI, NTNU.Curated, TRRUST, DoRothEA confidence D; PMID 23509792]
38. SREBF1 (Sterol regulatory element-binding protein 1) induces transcription of [this gene product] [ReMap, TFactS, DoRothEA confidence A; PMID 17452746]
39. hsa-miR-1207-3p targets the mRNA of [this gene product] [miRTarBase; PMID 37644421]
40. hsa-miR-24-3p targets the mRNA of [this gene product] [miRTarBase; PMID 33142041]
41. hsa-miR-7-5p targets the mRNA of [this gene product] [miRTarBase; PMID 23135998]
42. Small molecules without a cited paper, each acts on [this gene product]: 53235510, 56649450 [CancerDrugsDB]
43. Phosphorylation at Tyr341 by INSR [HPRD, KEA, PhosphoSite, SIGNOR, phosphoELM; PMID 18083107, 7542745]
44. Binding partners, no direction known: BTK [Lit-BM-17, Wang; PMID 25814554]; CEP19 [HuRI, IntAct; PMID 25814554, 32296183]; DRAP1 [HPRD, HuRI, IntAct, SPIKE; PMID 16189514, 31515488, 32296183, 16713569]; GRB2 [HINT, HuRI, IntAct; PMID 21706016, 32296183]; ITGB4 [CancerCellMap, Cui2007, NetPath, Wang; PMID 11733063, 12867433, 7721947, 8143784]; KRT18 [Cui2007, Wang]; PIK3CD [HINT, HuRI, InnateDB, IntAct, NetPath, Wang; PMID 33961781, 9113989, 32296183, 11733063, 8596638]; PIK3R1 [HINT, NetPath; PMID 33961781, 35271311, 11733063, 8596638]; RB1 [HPRD, SPIKE; PMID 12588990, 16189514]; SOCS6 [HINT, Lit-BM-17; PMID 33961781, 25814554, 26186194]; TNK2 [HINT, HuRI; PMID 35429500]

Intercellular roles and location: intracellular, receptor
NetPath pathways: Alpha6 Beta4 Integrin; Epidermal growth factor receptor (EGFR); Gastrin; Interleukin-2 (IL-2)

Target: PIK3R3
Identifier: Q92569
Protein name: Phosphatidylinositol 3-kinase regulatory subunit gamma